MNXR169762: reaction in the MetaNetX namespace

Reaction: (2S)-2-amino-3-butenoate + H2O = 2-oxobutanoate + NH4(+)
Mass and charge balanced.
Compounds:
- (2S)-2-amino-3-butenoate (MNXM13262; chebi:134467), C4H7NO2, charge 0, SMILES C=C[C@H]([NH3+])C(=O)[O-]
- H2O (WATER; mnx:WATER), H2O, charge 0, SMILES [H]O[H]
- 2-oxobutanoate (MNXM159; chebi:16763), C4H5O3, charge -1, SMILES CCC(=O)C(=O)[O-]
- NH4(+) (MNXM729302; chebi:28938), H4N, charge 1, SMILES [H][N+]([H])([H])[H]

The same reaction in each source database:
- Rhea 51916: (2S)-2-amino-3-butenoate + H2O = 2-oxobutanoate + NH4(+)
